MNXR119124: 2-amino-4-phosphonobutyrate synthase

Reaction: 2-amino-4-phosphonobutanoate + a deaminated amine donor = an aminated amino group donor + 2-Oxo-4-phosphonobutanoate
Not balanced or not checked.
Compounds:
- 2-amino-4-phosphonobutanoate (MNXM34850; chebi:229205), C4H9NO5P, charge -1, SMILES [NH3+]C(CCP(=O)([O-])O)C(=O)[O-]
- a deaminated amine donor (named as in the source reaction)
- an aminated amino group donor (MNXM4466; metacycM:Aminated-Amine-Donors), H6N*, charge 1, SMILES [H][*]([H])([H])[N+]([H])([H])[H]
- 2-Oxo-4-phosphonobutanoate (MNXM9882; chebi:81397), C4H7O6P, charge 0, SMILES O=C(O)C(=O)CCP(=O)(O)O
EC numbers: 2.6.1

The same reaction in each source database:
- MetaCyc RXN-15077 (2-amino-4-phosphonobutyrate synthase): 2-oxo-4-phosphonobutanoate + an aminated amino group donor <=> 2-amino-4-phosphonobutanoate + a deaminated amino group donor
- ModelSEED rxn44783 (2-amino-4-phosphonobutyrate synthase): 2-Oxo-4-phosphonobutanoate + Aminated-Amine-Donors = 2-amino-4-phosphonobutanoate + Deaminated-Amine-Donors
